Cyanoamino acid metabolism (ec00460)

Organism: Escherichia coli K-12 MG1655
Source: ECMDB

Reactions of these enzymes among the pathway's metabolites:
1. Adenosine triphosphate + L-Aspartic acid + Ammonia => Adenosine monophosphate + L-Asparagine + Pyrophosphate; enzyme: Aspartate--ammonia ligase (asnA)
2. Tetrahydrofolic acid + L-Serine <=> 5,10-Methylene-THF + Glycine + Water; enzyme: Serine hydroxymethyltransferase (glyA)

Proteins:
Aspartate--ammonia ligase (asnA, b3744, P00963); Gamma-glutamyltranspeptidase (ggt, b3447, P18956); L-asparaginase 1 (ansA, b1767, P0A962); L-asparaginase 2 (ansB, b2957, P00805); Periplasmic beta-glucosidase (bglX, b2132, P33363); Serine hydroxymethyltransferase (glyA, b2551, P0A825)

Metabolites:
3-Cyano-L-alanine; 5,10-Methylene-THF; Adenosine monophosphate; Adenosine triphosphate; Ammonia; Carbon dioxide; Cyanide; Glycine; L-Asparagine; L-Aspartic acid; L-Serine; L-Tyrosine; Pyrophosphate; Tetrahydrofolic acid; Water; beta-Aminopropionitrile; gamma-Glutamyl-beta-aminopropiononitrile; gamma-Glutamyl-beta-cyanoalanine